(GlcNAc)2 (Man)6
KEGG glycan G00665

Properties
  Mass: 1397.3
  Composition: (GlcNAc)2 (Man)6
